Reaction: CTP (MNXM1103718) + Cbl (MNXM1104756) = Cytidinylcobalamin (MNXM167506) + triphosphate (MNXM332)
Not balanced or not checked.

The same reaction in each source database:
- SABIO-RK: CTP + Cob(I)alamin = Triphosphate + Cytidinylcobalamin

Names: corrinoid adenosyltransferase
EC numbers: 2.5.1.17 (corrinoid adenosyltransferase)
Source identifiers: SABIO-RK 12941
MetaNetX MNXR131617
